MNXR97289: Digalactosyl-diacylglycerol galactohydrolase (18:2(9Z,12Z)/16:3(4Z,7Z,10Z))

Reaction: D-Galactose + Monogalactosyldiacylglycerol (1-(9Z,12Z)-octadecadienoyl,2-(4Z,7Z,10Z)-hexadecatrienoyl, 18:2(9Z,12Z)/16:3(4Z,7Z,10Z)) = Digalactosyldiacylglycerol (1-(9Z,12Z)-octadecadienoyl,2-(4Z,7Z,10Z)-hexadecatrienoyl, 18:2(9Z,12Z)/16:3(4Z,7Z,10Z)) + H2O
Not balanced or not checked.

The same reaction in each source database:
- BiGG DGDGGH1829Z12Z1634Z7Z10Z (Digalactosyl-diacylglycerol galactohydrolase (18:2(9Z,12Z)/16:3(4Z,7Z,10Z))): D-Galactose + Monogalactosyldiacylglycerol (1-(9Z,12Z)-octadecadienoyl,2-(4Z,7Z,10Z)-hexadecatrienoyl, 18:2(9Z,12Z)/16:3(4Z,7Z,10Z)) = Digalactosyldiacylglycerol (1-(9Z,12Z)-octadecadienoyl,2-(4Z,7Z,10Z)-hexadecatrienoyl, 18:2(9Z,12Z)/16:3(4Z,7Z,10Z)) + H2O H2O
